QDR3 (SGD:S000000247)
GO-CAM causal activity model. Organism: Saccharomyces cerevisiae S288C.

Annotated activities:
- QDR3 has efflux transmembrane transporter activity; input quinidine [PMID 15649438]
- QDR3 has efflux transmembrane transporter activity; input bleomycin [PMID 15649438]
- QDR3 acts in transmembrane transport (input bleomycin) [PMID 15649438]
- QDR3 acts in transmembrane transport (input quinidine) [PMID 15649438]
- QDR3 acts in ascospore wall assembly [PMID 23966878]
- QDR3 acts in intracellular polyamine homeostasis [PMID 21148207]
- QDR3 has polyamine transmembrane transporter activity [PMID 21148207]
Other statements:
- QDR3 (located in cell periphery) [PMID 26928762]
- QDR3 (located in plasma membrane) [PMID 15649438]